alpha-Tocopherol
Mustela putorius furo, Comparative Toxicogenomics Database, MeSH D024502

Interactions in context:
- [beta Carotene co-treated with alpha-Tocopherol co-treated with Ascorbic Acid] inhibits the reaction [4-(N-methyl-N-nitrosamino)-1-(3-pyridyl)-1-butanone results in increased expression of BAX protein] (PMID 16401635)
- [beta Carotene co-treated with alpha-Tocopherol co-treated with Ascorbic Acid] inhibits the reaction [4-(N-methyl-N-nitrosamino)-1-(3-pyridyl)-1-butanone results in increased phosphorylation of MAPK1 protein] (PMID 16401635)
- [beta Carotene co-treated with alpha-Tocopherol co-treated with Ascorbic Acid] inhibits the reaction [4-(N-methyl-N-nitrosamino)-1-(3-pyridyl)-1-butanone results in increased phosphorylation of MAPK3 protein] (PMID 16401635)
- [beta Carotene co-treated with alpha-Tocopherol co-treated with Ascorbic Acid] inhibits the reaction [4-(N-methyl-N-nitrosamino)-1-(3-pyridyl)-1-butanone results in increased phosphorylation of MAPK8 protein] (PMID 16401635)
- [beta Carotene co-treated with alpha-Tocopherol co-treated with Ascorbic Acid] inhibits the reaction [4-(N-methyl-N-nitrosamino)-1-(3-pyridyl)-1-butanone results in increased phosphorylation of PCNA protein] (PMID 16401635)
- [beta Carotene co-treated with alpha-Tocopherol co-treated with Ascorbic Acid] inhibits the reaction [4-(N-methyl-N-nitrosamino)-1-(3-pyridyl)-1-butanone results in increased expression of TP53 protein] (PMID 16401635)
- [beta Carotene co-treated with alpha-Tocopherol co-treated with Ascorbic Acid] inhibits the reaction [4-(N-methyl-N-nitrosamino)-1-(3-pyridyl)-1-butanone results in increased phosphorylation of TP53 protein] (PMID 16401635)
